CD300A
Organism: Homo sapiens
Identifier: Q9UGN4
Protein name: CMRF35-like molecule 8

Regulation collected from pathway and interaction resources:
FOXP3 (Forkhead box protein P3) regulates transcription of CD300A [HTRIdb; PMID 20554955]

Intercellular roles and location: adhesion, cell adhesion, cell surface, extracellular, intracellular, plasma membrane, plasma membrane transmembrane, receptor, transmembrane, transmembrane predicted